Dino mouse PMID:35681513
Organism: Mus musculus
Type: Gene Ontology causal activity model
Gene products: Dino

Activities:
1. activity of Dino [PMID 35681513]
   is causally upstream of or within DNA damage response, signal transduction by p53 class mediator [PMID 35681513]